Organism: Homo sapiens
Source: iPTMnet

Substrates (phosphorylation sites) (1):
- CTNNB1 (catenin beta 1): Y654 (PRO); PMID 23640056

Enzyme: PR:P04626
